Pathway figure: ZZ primary bronchial epithelial cells show an enhanced inflammatory response dependent of the ERK/EGFR/ADAM17 pathway
Paper: Increased ERK signalling promotes inflammatory signalling in primary airway epithelial cells expressing Z α1-antitrypsin. Emily F.A. van ‘t Wout, et al. Hum Mol Genet. 2014 Feb 15;23(4):929-941. PMC4007119, Figure 6
Text mining of the figure suggests these Homo sapiens genes: EGFR, ADAM17, TGFA, AREG

Caption: ZZ primary bronchial epithelial cells show an enhanced inflammatory response dependent of the ERK/EGFR/ADAM17 pathway. Impaired expression of α1-antitrypsin in primary bronchial epithelial cells leads to increased phosphorylation of ERK1/2, which is dependent on MEK, EGFR and ADAM17. M α1-antitrypsin modulates this inflammatory response via a yet undefined mechanism.
